Curated chemical-gene interactions, Comparative Toxicogenomics Database
Organism: Sapajus apella

The compound affects the expression of protein:
- MMP1 (PMID 18166100)

The compound results in decreased expression of protein:
- MMP2 (PMID 18166100)

Compound: Nifedipine (MeSH D009543)
